Organism: Streptococcus pyogenes serotype M18 (strain MGAS8232)

Sub-pathway: chorismate from D-erythrose 4-phosphate and phosphoenolpyruvate
Step 2 of 7: 3-dehydroquinate synthase, gene aroB (spyM18_1586), UniProt Q8P036, EC 4.2.3.4
  7-phospho-2-dehydro-3-deoxy-D-arabino-heptonate = 3-dehydroquinate + phosphate [RHEA:21968]
  Cofactors: NAD(+), Co(2+), Zn(2+)
  Location: Cytoplasm
  Function: Catalyzes the conversion of 3-deoxy-D-arabino-heptulosonate 7-phosphate (DAHP) to dehydroquinate (DHQ).
  Evidence for the pathway: by sequence model
Step 3 of 7: 3-dehydroquinate dehydratase, gene aroD (spyM18_0871), UniProt P63592, EC 4.2.1.10
  3-dehydroquinate = 3-dehydroshikimate + H2O [RHEA:21096]
  Evidence for the pathway: by sequence model
Step 4 of 7: Shikimate dehydrogenase (NADP(+)), gene aroE (spyM18_1592), UniProt Q8P031, EC 1.1.1.25
  shikimate + NADP(+) = 3-dehydroshikimate + NADPH + H(+) [RHEA:17737]
  Evidence for the pathway: by sequence model
Step 6 of 7: 3-phosphoshikimate 1-carboxyvinyltransferase, gene aroA (spyM18_1364), UniProt Q8P0H1, EC 2.5.1.19
  3-phosphoshikimate + phosphoenolpyruvate => 5-O-(1-carboxyvinyl)-3-phosphoshikimate + phosphate [RHEA:21256]
  Location: Cytoplasm
  Evidence for the pathway: by sequence model
Step 7 of 7: Chorismate synthase, gene aroC (spyM18_0872), UniProt Q8P1H5, EC 4.2.3.5
  5-O-(1-carboxyvinyl)-3-phosphoshikimate = chorismate + phosphate [RHEA:21020]
  Cofactors: FMNH2
  Function: Catalyzes the anti-1,4-elimination of the C-3 phosphate and the C-6 proR hydrogen from 5-enolpyruvylshikimate-3-phosphate (EPSP) to yield chorismate, which is the branch point compound that serves as the starting substrate for the three terminal pathways of aromatic amino acid biosynthesis. This reaction introduces a second double bond into the aromatic ring system.
  Evidence for the pathway: by sequence model

Pathway: chorismate biosynthesis (metabolic intermediate biosynthesis) in Streptococcus pyogenes serotype M18 (strain MGAS8232).
